Glatiramer Acetate
Mus musculus, Comparative Toxicogenomics Database, MeSH D000068717

Interactions in context:
- Glatiramer Acetate inhibits the reaction [Carbon Tetrachloride results in increased expression of ACTA2 mRNA] (PMID 17038628)
- Glatiramer Acetate promotes the reaction [Carbon Tetrachloride results in increased expression of IL10 protein] (PMID 17038628)
- Glatiramer Acetate inhibits the reaction [Carbon Tetrachloride results in increased expression of IL4 protein] (PMID 17038628)
- Glatiramer Acetate promotes the reaction [Carbon Tetrachloride results in increased expression of TNFSF10 mRNA] (PMID 17038628)
- Glatiramer Acetate promotes the reaction [Carbon Tetrachloride results in increased expression of TNFSF10 protein] (PMID 17038628)
